MNXR110636: R06911

Reaction: 2-Hydroxy-8-methylchromene-2-carboxylate = 8-methylnaphthalene-1,2-diol + O2
Mass and charge balanced.
Compounds:
- 2-Hydroxy-8-methylchromene-2-carboxylate (MNXM6726; chebi:34285), C11H10O4, charge 0, SMILES CC1=CC=CC2=C1OC(O)(C(=O)O)C=C2
- 8-methylnaphthalene-1,2-diol (MNXM6977; chebi:38136), C11H10O2, charge 0, SMILES CC1=CC=CC2=C1C(O)=C(O)C=C2
- O2 (MNXM735438; chebi:15379), O2, charge 0, SMILES O=O
EC numbers: 1.13.-.-

The same reaction in each source database:
- KEGG R06911: 1,2-Dihydroxy-8-methylnaphthalene + Oxygen <=> 2-Hydroxy-8-methylchromene-2-carboxylate
- ModelSEED rxn04720 (R06911): O2 + 1,2-Dihydroxy-8-methylnaphthalene = H+ + 2-Hydroxy-8-methylchromene-2-carboxylate
